SynGO synapse annotation of Ap2m1
Organism: Rattus norvegicus
Type: Gene Ontology causal activity model
Rationale: The authors use shRNA to knockdown (KD) AP-2 mu2 (gene AP2M1) in cultured rat hippocampal neurons. In figure 2B they use high intensity stimulation to load the neurons with FM4-64 (which is established to enter in synaptic vesicles (SVs). They wash and then stimulate exocytosis to destain the neurons (as the SVs undergo exocytosis, the FM4-64 dye is release into the culture media and looses fluorescence). Destaining in the KD is ~30% of that in control indicating a large decrease in the pool of recycling SVs. In figure 3 they examine the rates of endocytosis of 4 major SV proteins tagged with pHlourin. They stimulate exocytosis and then examine endocytosis of SVs post-stimulation. The rates of all 4 proteins are strongly decreased. In figure 4 they examine the rate of endocytosis of vGlutpHlourin during intense stimulation and measure a dramatic reduction. It is important to note, knockdown of AP-2 mu2 in this manuscript leads to loss of AP-2 alpha. Thus, it is not possible to distinguish between the function of these two proteins as they are obligate heterodimers.. Experimental description: From materials and methods, "Hippocampal CA3-CA1 regions were dissected from 1- to 3-d-old Sprague Dawley rats..." "shRNA and shRNA-resistant μ2 plasmids. Synthetic oligonucleotides (60-mers) containing the rat μ2 subunit cDNA target sequences (GTGGATGCCTTTCGCGTCA)". Nucleotide BLAST of GTGGATGCCTTTCGCGTCA confirmed targeting of AP2M1

Annotated activities:
1. activity of Ap2m1 [PMID 19321783]
   part of: synaptic vesicle endocytosis (occurs in hippocampal formation) [PMID 19321783]

Gene products: Ap2m1